Reaction: Unknown + NADP(+) + H2O = 4-hydroxybenzaldehyde + O2 + NADPH
Not balanced or not checked.

The same reaction in each source database:
- SABIO-RK: H+ + NADPH + O2 + 4-Hydroxybenzaldehyde = Unknown + H2O + NADP+

Names: 4-hydroxyacetophenone monooxygenase
EC numbers: 1.14.13.84 (4-hydroxyacetophenone monooxygenase)
Source identifiers: SABIO-RK 12330
MetaNetX MNXR131234
